(CHRNA10)3:(CHRNA9)2 nAChR activated by acetylcholine. (Human)
Organism: Homo sapiens
Type: Gene Ontology causal activity model
Gene products: CHRNA10, CHRNA9

Activities:
1. acetylcholine-gated monoatomic cation-selective channel activity, enabled by acetylcholine-gated channel complex (made of CHRNA10, CHRNA9) [direct assay: PMID 11752216]
   calcium(2+) (located in extracellular region) => calcium(2+) (located in cytoplasm) [PMID 11752216]
   occurs in: plasma membrane (part of cochlea auditory hair cell) [PMID 25282151]
   part of: acetylcholine receptor signaling pathway [PMID 11752216]
   small-molecule activator (+): nicotine